Target: NFAM1
Organism: Homo sapiens
Identifier: Q8NET5
Protein name: NFAT activation molecule 1

Regulation collected from pathway and interaction resources:
- SYK (Tyrosine-protein kinase SYK) acts on NFAM1 [HPRD, NetPath, PhosphoPoint, SPIKE, Wang; PMID 15143214]
- ZAP70 (Tyrosine-protein kinase ZAP-70) acts on NFAM1 [HPRD, NetPath, PhosphoPoint, SPIKE, Wang; PMID 15143214]

Intercellular roles and location: cell surface, intracellular, plasma membrane, plasma membrane transmembrane, receptor, transmembrane
NetPath pathways: T Cell Receptor (TCR)